Pathway figure: Regulatory mechanisms of SOX9 in sex differentiation
Paper: Unveiling the roles of Sertoli cells lineage differentiation in reproductive development and disorders: a review. Yang Gao, et al. Front Endocrinol (Lausanne). 2024;15(NA). PMC11063913, F4
Automatic matches of the figure's words to Homo sapiens gene names (unchecked): SRY, FGF9, SOX9

Caption: Regulatory mechanisms of SOX9 in sex differentiation. SOX9 can maintain SOX9 expression in Sertoli cells through three pathways mediated by SF1, FGF9/FGFR2, and PGTDS/PGD2. SRY upregulates SOX9 expression in undifferentiated gonads by binding to TES. SOX9 upregulates FGF9 and forms a positive feed-forward loop with FGF9 to maintain SOX9 expression. SOX9 promotes the expression of PTGDS in vivo by binding to the PTGDS promoter. The persistence of SOX9 promotes the production of L-PGDS, which leads to the accumulation of PGD2 and thus activates the transcription of SOX9. Later, these SOX9 + pre-Sertoli cells will form the primitive cords with spermatogenic cells. SOX9, sex-determining region Y-box 9; SRY, sex-determining region Y; FGF9, fibroblast growth factor 9; FGFR2, fibroblast growth factor receptor 2
